# Trans-cinnamate degradation (PW250806)

Organism: Klebsiella electrica
Category: Metabolic

## Summary
Trans-cinnamate, also known as trans-cinnamic acid, is an organic compound derived from cinnamic acid. Trans-cinnamate can enter the environment through industrial processes such as the manufacture of fragrances, flavorings, and pharmaceuticals. It is also a byproduct of the degradation of certain herbicides and pesticides. Bacteria such as Klebsiella electrica are capable of degrading this compound, thus detoxifying trans-cinnamate while also gaining essential carbon and energy sources for growth and metabolism. Trans-cinnamate degradation involves a sequence of enzymatic reactions converting trans-cinnamate to acetyl-CoA, a central metabolic intermediate. The compound enters the bacterial cell via facilitated diffusion upon which its degradation begins with hydroxylation by trans-cinnamate dioxygenase, followed by dehydrogenation and ring cleavage by specific dehydrogenases and dioxygenases. The intermediates are further processed to fumaric acid, pyruvic acid, and finally acetyl-CoA which enter glycolysis and citrate cycle, respectively.

## Proteins
Transporter; 3-phenylpropionate/cinnamic acid dioxygenase ferredoxin--NAD(+) reductase component; 3-phenylpropionate-dihydrodiol/cinnamic acid-dihydrodiol dehydrogenase; 2,3-dihydroxyphenylpropionate/2,3-dihydroxicinnamic acid 1,2-dioxygenase; 2-hydroxy-6-oxononadienedioate/2-hydroxy-6-oxononatrienedioate hydrolase; 2-keto-4-pentenoate hydratase; 4-hydroxy-2-oxovalerate aldolase; Acetaldehyde dehydrogenase

## Genes in the diagram
electrica_00264, hcaB

## Compounds and other labels in the diagram
(E)-3-(2,3-Dihydroxyphenyl)-2-propenoic acid; 2-Hydroxy-2,4-pentadienoate; 2-Hydroxy-6-ketononatrienedioate; 4-hydroxy-2-oxopentanoate; Acetaldehyde; Acetyl-CoA; cis-3-(3-Carboxyethenyl)-3,5-cyclohexadiene-1,2-diol; Coenzyme A; Fumaric acid; Hydrogen Ion; NAD; NADH; NAD  H+; Oxygen; Pyruvic acid; trans-Cinnamic acid; Water